Workflow of the PSF-SOM method as applied to lung diseases
Cartography of Pathway Signal Perturbations Identifies Distinct Molecular Pathomechanisms in Malignant and Chronic Lung Diseases. Arsen Arakelyan, et al. Front Genet. 2016;7:79. PMC4859092, F1

Workflow of the PSF-SOM method as applied to lung diseases. Expression data were analyzed in terms of pathway signal flows (PSF) in a series of KEGG canonical pathways. The PSF values of selected sink nodes in the pathways were then clustered using SOM machine learning. This method provides individual “portraits” of sink-node activities of each disease class. Similarities between them were studied using different clustering methods. For details please refer to the Methods section of the manuscript.

Automatic matches of the figure's words to Homo sapiens gene names (unchecked): COPD, UNK, HP
